Pathway figure: Fatty acid degradation-related pathways of filefish upon Cd exposure
Paper: Mechanisms of Gills Response to Cadmium Exposure in Greenfin Horse-Faced Filefish (Thamnaconus septentrionalis): Oxidative Stress, Immune Response, and Energy Metabolism. Xuanxuan Zhang, et al. Animals (Basel). 2024 Feb;14(4). PMC10886137, F6
Text mining of the figure suggests these Homo sapiens genes: CPT2, ACD, HADH, ECH1

Caption: Fatty acid degradation-related pathways of filefish upon Cd exposure. (A) Carnitine biosynthetic pathway, (B) Fatty acid β-oxidation process, (C) The expression of relevant genes after Cd exposure. Note: TMLD: trimethyllysine dioxygenase, HTMLA: 3-hydroxy-6-N-trimethyllysine aldolase, BBD: γ-butyrobetaine dioxygenase, TMABADH: 4-N-trimethylaminobutyraldehy dehydrogenase, ACS: Acyl-CoA synthetase, CPT1: carnitine palmitoyltransferase1, CPT2: carnitine palmitoyltransferase2, CACT: carnitine acylcarnitine translocase, ACD: Acyl-CoA dehydrogenase, ECH: Enoyl-CoA hydratase, HADH: 3-hydroxyacyl-CoA dehydrogenase, KAT: β-ketoacyl-CoA thiolase
